Skil (MGI:MGI:106203)
GO-CAM causal activity model. Organism: Mus musculus.

Annotated activities:
- Skil has chromatin binding; input Afp [PMID 15657445]
- Skil acts causally upstream of or within transforming growth factor beta receptor signaling pathway [PMID 18212064]
- Skil acts causally upstream of or within positive regulation of intrinsic apoptotic signaling pathway in response to DNA damage [PMID 10811619]
- Skil acts causally upstream of or within positive regulation of extrinsic apoptotic signaling pathway via death domain receptors [PMID 10811619]
- Skil acts causally upstream of or within negative regulation of transcription by RNA polymerase II (input Afp) [PMID 10811619]
- Skil acts causally upstream of or within negative regulation of cell differentiation [PMID 17215516]
- Skil acts causally upstream of or within blastocyst formation (results in formation of anatomical entity blastocoelic cavity) [PMID 10811619]
- Skil acts causally upstream of or within regulation of cell cycle (occurs in fibroblast) [PMID 10811619]
- Skil acts causally upstream of or within regulation of cell cycle (occurs in T cell) [PMID 10811619]
- Skil acts causally upstream of or within lymphocyte homeostasis (acts on population of lymphocyte) [PMID 10811619]
- Skil acts causally upstream of or within negative regulation of transcription by RNA polymerase II [PMID 18212064]
- Skil acts causally upstream of or within lens fiber cell differentiation (results in acquisition of features of crystallin accumulating cell) [PMID 17215516]
- Skil acts causally upstream of or within negative regulation of transforming growth factor beta receptor signaling pathway [PMID 15677329]
- Skil has protein binding; input Fzr1 [PMID 17215516]
Other statements:
- Skil (located in nucleus) [PMID 18212064]
- Skil (part of protein-containing complex) [PMID 23610558]